Pathway: ethanolamine degradation
Organism: Xanthomonas citri pv. citri (strain 306)

Class: Amine and polyamine degradation

Member: Ethanolamine ammonia-lyase small subunit, gene eutC (XAC2366), UniProt Q8PK11, EC 4.3.1.7
  ethanolamine = acetaldehyde + NH4(+) [RHEA:15313]
  Cofactors: adenosylcob(III)alamin
  Location: Bacterial microcompartment
  Function: Catalyzes the deamination of various vicinal amino-alcohols to oxo compounds. Allows this organism to utilize ethanolamine as the sole source of nitrogen and carbon in the presence of external vitamin B12.
  Evidence for the pathway: by sequence model
